Urea degradation in Beijerinckia indica subsp. indica (strain ATCC 9039 / DSM 1715 / NCIMB 8712)

Class: Nitrogen metabolism

Sub-pathway: CO(2) and NH(3) from urea (urease route)
Step 1 of 1: Urease subunit alpha, gene ureC (Bind_1041), UniProt B2IIJ1, EC 3.5.1.5
  urea + 2 H2O + H(+) = hydrogencarbonate + 2 NH4(+) [RHEA:20557]
  Cofactors: Ni cation
  Location: Cytoplasm
  Evidence for the pathway: by sequence model
